Mitochondrial regulation of ferroptosis
The Multifaceted Regulation of Mitochondria in Ferroptosis. Hao Wu, et al. Life (Basel). 2021 Mar;11(3):222. PMC8001967, Figure 3

Mitochondrial regulation of ferroptosis. Mitochondria modulate ferroptotic cell death through multifaceted mechanisms. As the major compartment for cellular iron metabolism, mitochondria determine the ISC assembly and heme bio-synthesis, and thus dominate the enzymatic activities of numerous proteins containing ISC or heme. Mitochondria also govern cytosolic iron via ISC/IRPs or heme/HO-1 axis. The related mitochondrial proteins including mitoferrin, FXN, NFS1, SFXN2, FtMt, and CISDs thus modulate cellular iron metabolism and ferroptotic sensitivity. The mitochondrial glutaminolysis-TCA-ETC axis is other major pathway to determine ferroptotic cell death, during which the production of ROS, NADPH, and ATP regulates ferroptosis through distinct mechanisms. Mitochondrial GPX4/GSH also determines ferroptosis, which may be partially via modulating cardiolipin oxidation. mtDNA stress could activate the cGAS-STING pathway to facilitate autophagy mediated lipid peroxidation. Moreover, other mitochondria associate molecules also participate in ferroptosis regulation. Abbreviations: ACSF2, acyl-CoA synthetase family member 2; AMPK, adenosine 5′-monophosphate (AMP)-activated protein kinase; ATP, adenosine triphosphate; ATP5G3, ATP synthase F0 complex subunit C3; BID, BH3-interacting domain death agonist; cGAS, cyclic GMP-AMP synthase; CISDs, CDGSH iron sulfur domain; CS, citrate synthase; ETC, electron transport chain; FH, fumarate hydratase; FtMt, mitochondrial ferritin; FXN, Frataxin; Gln, glutamine; GLS2, glutaminase 2; Glu, glutamate; GOT1, glutamic-oxaloacetic transaminase 1; GPX4, glutathione peroxidase 4; GSH, glutathione; HO-1, heme oxygenase-1; IDH2, isocitrate dehydrogenase 2; IRPs, iron regulatory protein; ISC, iron-sulfur cluster; α-KG, α-ketoglutarate; LONP1, Lon peptidase 1; mtDNA, mitochondrial DNA; NADPH, β-nicotinamide adenine dinucleotide 2′-phosphate, reduced; NFS1, NFS1 cysteine desulfurase; ROS, reactive oxygen species; RPL8, ribosomal protein L8; SFXN2, sideroflexin 2; STING, stimulator of interferon genes; TTC35, tetratricopeptide repeat domain 35.

Candidate Homo sapiens genes, from OCR of the figure and alias matching: FXN, NFS1, IDH2, SFXN2, RPL8, CS, FH, ACSF2, BID, LONP1, GOT1
